Relations of Homo sapiens ARL13B in Comparative Toxicogenomics Database, through Pathway Commons

ARL13B is affected by 4,4'-sulfonyldiphenol [PMID 31601247]; Lactic Acid [PMID 30851411]; N(alpha)-methyl-L-tryptophan [PMID 31054353]; aflatoxin B1 [PMID 27153756]; benzo[a]pyrene [PMID 27901495]; bisphenol A [PMID 29275510, 31601247, 33221593, 34947998]; caffeine [PMID 35688186]; cisplatin [PMID 27392435]; copper(II) sulfate [PMID 19549813]; cyclosporin A [PMID 25562108]; leflunomide [PMID 28988120]; methyl methanesulfonate [PMID 23649840]; quercetin [PMID 21632981]; trichostatin A [PMID 28542535]; valproic acid [PMID 23179753, 24935251, 25979313, 29154799].